Automatic matches of the figure's words to Homo sapiens gene names (unchecked): TBK1, IRF3, NLRP3, AIM2

Caption: Tissue- and Stage-Specific Coupling of cGAS-STING, Pyroptosis, and mtDNA in OA (This schematic summarizes the proposed “multilevel coupling” hypothesis in OA: Joint tissues (cartilage, synovium, subchondral bone) exhibit distinct but interconnected patterns of mtDNA leakage, cGAS-STING pathway activation, and pyroptosis during OA progression. Mechanical overload, aging, and oxidative stress initially induce mitochondrial damage and mtDNA release in cartilage, triggering cGAS-STING signaling, chondrocyte pyroptosis, and production of inflammatory cytokines and matrix-degrading enzymes. These mediators diffuse to the synovium, where hypoxic and inflammatory conditions further amplify cGAS-STING and inflammasome activation, leading to synovial fibroblast activation, macrophage pyroptosis, persistent synovitis, and immune cell infiltration. In later stages, subchondral bone is affected by chronic cartilage injury and synovitis, resulting in metabolic stress, activation of cGAS-STING and pyroptosis in osteoblasts/osteoclasts, and abnormal bone remodeling. Crosstalk among compartments is facilitated by extracellular vesicles, DNA fragments, and inflammatory mediators, forming a joint-wide, self-amplifying inflammatory network that drives disease propagation and chronicity). Agreement number：GZ28TUMD5G；WN28TUMAO0
Paper: Revisiting osteoarthritis pathogenesis through the lens of cGAS-STING: Mitochondrial damage, pyroptosis, and inflammatory cascades. Kangyi Hu, et al. J Orthop Translat. 2026 Jan;56(NA). PMC12988517, F3
Pathway figure: Revisiting osteoarthritis pathogenesis through the lens of cGAS-STING: Mitochondrial damage, pyroptosis, and inflammatory cascades
